Drug group: Esmethadone
KEGG drug group DG03176
Also called: Dextromethadone

## Class
- Neuropsychiatric agent
- DG01498  NMDA receptor antagonist

## Members
- D12214  Esmethadone (USAN)
- D12215  Esmethadone hydrochloride (USAN)
